Relations of Homo sapiens NUGGC in Comparative Toxicogenomics Database, through Pathway Commons
This database curates links between chemicals and genes. Its gene-to-gene pairs are inferred by rule, often only because both genes are linked to the same chemical, so the cited papers may not show a direct effect.

NUGGC has its state changed by CXCL8 [PMID 25435355, 28238931]; HSPA1A [PMID 25435355, 31730894].
NUGGC is affected by CGP 52608 [PMID 28238834]; Licochalcone B [PMID 33647349]; O-methyleugenol [PMID 32234424]; aflatoxin B1 [PMID 27153756]; benzo[a]pyrene [PMID 25435355, 27901495, 30157460, 32234424]; benzo[e]pyrene [PMID 30157460]; methapyrilene [PMID 30157460]; methcathinone [PMID 22303338].
NUGGC is in a complex with RORA.